Anticancer properties of nimbolide and pharmacokinetic considerations to accelerate its development
Anticancer properties of nimbolide and pharmacokinetic considerations to accelerate its development. Lingzhi Wang, et al. Oncotarget. 2016 Jul 12;7(28):44790-44802. PMC5190135, F1

Nimbolide induces apoptosis through diverse molecular mechanism(s). Nimbolide disrupts MOMP, which promotes caspases activation leading to apoptosis. Nimbolide also reduces the level of CDKs and cyclins, causing cell cycle arrest. Nimbolide also abrogates various signaling cascades including MAPK (ERK1/2), JAK2/STAT3 and PI3K/Akt, leading to suppression of proliferation of a wide variety of human cancer cells. Nimbolide disrupts the Nrf2-KEAP1 complex and promotes the release of Nrf2, thus increasing levels of antioxidant and detoxification enzymes. Nimbolide suppresses IκBα degradation and prevents nuclear translocation of p65, therefore repressing the expression of various genes involved in cell proliferation, anti-apoptosis, angiogenesis and metastasis. Inhibition of the NF-κB pathway also reduces the dissociation of GSK-3β from β-catenin, hence restraining the Wnt/β-catenin signaling pathway. →: activate/induce; Long Left Tack: suppress/inhibit.

Candidate Homo sapiens genes, from OCR of the figure and alias matching: EGF, CTNNB1, KEAP1, NIT2, TEF, CCND1, XIAP, MMP9, ICAM1, STAT3
